Equation: 3-methyl-1-oxo-2-[3-oxo-3-(pyrrolidin-1-yl)propyl]-1,5-dihydrobenzo[4,5]imidazo[1,2-a]pyridine-4-carbonitrile + S-adenosyl-L-methionine = 3,5-dimethyl-1-oxo-2-[3-oxo-3-(pyrrolidin-1-yl)propyl]-1,5-dihydrobenzo[4,5]imidazo[1,2-a]pyridine-4-carbonitrile + S-adenosyl-L-homocysteine + H(+)
Participants:
- 3-methyl-1-oxo-2-[3-oxo-3-(pyrrolidin-1-yl)propyl]-1,5-dihydrobenzo[4,5]imidazo[1,2-a]pyridine-4-carbonitrile: CHEBI:158799; formula C20H20N4O2, charge 0; SMILES Cc1c(CCC(=O)N2CCCC2)c(=O)n2c([nH]c3ccccc32)c1C#N
- S-adenosyl-L-methionine [S-adenosyl-L-methionine zwitterion]: CHEBI:59789; formula C15H23N6O5S, charge 1; SMILES C[S+](CC[C@H]([NH3+])C(=O)[O-])C[C@H]1O[C@@H](n2cnc3c(N)ncnc32)[C@H](O)[C@@H]1O
- 3,5-dimethyl-1-oxo-2-[3-oxo-3-(pyrrolidin-1-yl)propyl]-1,5-dihydrobenzo[4,5]imidazo[1,2-a]pyridine-4-carbonitrile: CHEBI:158993; formula C21H22N4O2, charge 0; SMILES Cc1c(CCC(=O)N2CCCC2)c(=O)n2c3ccccc3n(C)c2c1C#N
- S-adenosyl-L-homocysteine [S-adenosyl-L-homocysteine zwitterion]: CHEBI:57856; formula C14H20N6O5S, charge 0; SMILES Nc1ncnc2c1ncn2[C@@H]1O[C@H](CSCC[C@H]([NH3+])C(=O)[O-])[C@@H](O)[C@H]1O
- H(+) [hydron]: CHEBI:15378; formula H, charge 1; SMILES [H+]
Reaction SMILES (left to right): CC1=C(CCC(=O)N2CCCC2)C(=O)N2C3=C(C=CC=C3)NC2=C1C#N.C[S+](CC[C@H]([NH3+])C(=O)[O-])C[C@H]1O[C@@H](N2C=NC3=C2N=CN=C3N)[C@H](O)[C@@H]1O>>CC1=C(CCC(=O)N2CCCC2)C(=O)N2C3=C(C=CC=C3)N(C)C2=C1C#N.NC1=NC=NC2=C1N=CN2[C@@H]1O[C@H](CSCC[C@H]([NH3+])C(=O)[O-])[C@@H](O)[C@H]1O.[H+]
Status: approved, chemically balanced.

Enzymes curated in Swiss-Prot (1 proteins, 1 organisms):
- Mycobacterium tuberculosis (strain ATCC 25618 / H37Rv): htm (P9WKL5; physiological direction left-to-right; experimental; PMID:27432954)

Literature: PMID:33064871, PMID:27432954

Enzyme classification: EC 2.1.1.374, 2-heptyl-1-hydroxyquinolin-4(1H)-one methyltransferase
Rhea entry RHEA:65932.
